Benz[c]acridine
KEGG compound C19338
Also called: 12-Azabenz[a]anthracene

[Properties]
- Formula: C17H11N
- Exact mass: 229.0891
- Mol weight: 229.2759

[Cross-references]
- CAS: 225-51-4
- PubChem: 124490010
- ChEBI: 82398
